Organism: Homo sapiens

Regulation collected from pathway and interaction resources:
- PLG (Plasminogen) acts on [this gene product] [CellTalkDB, Cellinker, EMBRACE, Fantom5, ICELLNET, Ramilowski2015, connectomeDB2020, iTALK, talklr; PMID 19897580, 25568918]
- AR (Androgen receptor) regulates transcription of [this gene product] [HTRIdb; PMID 20610535]
- FOXP3 (Forkhead box protein P3) regulates transcription of [this gene product] [HTRIdb; PMID 20554955]

Intercellular roles and location: adhesion, cell adhesion, cell surface, intracellular, plasma membrane, receptor, transmembrane, transmembrane predicted

Target: PLGRKT
Identifier: Q9HBL7
Protein name: Plasminogen receptor (KT)